TAPBP (Homo sapiens): relations recorded in Comparative Toxicogenomics Database
Pathway Commons computed the links between genes from records about chemicals. Many just mean that two genes share a chemical or a treatment in the cited papers.

TAPBP is affected by (+)-catechin [PMID 24763279]; Aflatoxin B2 alpha [PMID 30157460]; Arsenic [PMID 25304211]; Bisphenol B [PMID 32387340]; CGP 52608 [PMID 28238834]; Copper [PMID 24690739]; N(alpha)-methyl-L-tryptophan [PMID 31054353]; Selenium [PMID 19244175]; acrylamide [PMID 28959563, 32763439]; all-trans-retinoic acid [PMID 33167477]; antimycin A [PMID 33512557]; benzo[a]pyrene [PMID 27901495, 30157460]; benzo[e]pyrene [PMID 30157460]; bilirubin IXalpha [PMID 20196124]; bisphenol A [PMID 25181051, 31601247, 32156529, 32387340, 33221593]; butan-1-ol [PMID 29432896]; butanal [PMID 26079696]; cobalt dichloride [PMID 19376846]; deguelin [PMID 33512557]; dicrotophos [PMID 28302478]; disulfiram [PMID 24690739]; diuron [PMID 35967413]; doxorubicin [PMID 29803840]; fulvestrant [PMID 31601247]; ivermectin [PMID 32959892].
TAPBP is affected by lead(0) [PMID 28903495]; lipopolysaccharide [PMID 30501627]; methapyrilene [PMID 30157460]; nickel atom [PMID 23195993, 24768652, 25583101]; nickel sulfate [PMID 22714537]; obeticholic acid [PMID 27939613]; picoxystrobin [PMID 33512557]; protein kinase inhibitor [PMID 28003376]; sodium arsenite [PMID 12016162, 22714537]; valproic acid [PMID 24935251, 25979313, 28001369]; zoledronic acid [PMID 24714768].
TAPBP is in a complex with RORA.